Identification of hydatidosis-related modules and key regulatory genes
Identification of hydatidosis-related modules and key regulatory genes. Jijun Song, et al. PeerJ. 2020;8:e9280. PMC7306218, F4

(A) MiR-184 regulates human module gene through TF and ncRNA, then participates in hydatidosis-related signaling pathways. The diamond represents ncRNA, the arrow represents TF, the circle represents target gene, and the square represents pathway. (B) MiR-184 regulates canine modules gene through TF, then participates in hydatidosis-related signaling pathways. The diamond represents ncRNA, the arrow represents TF, the circle represents target gene, and the square represents pathway. (C) Box plot showing qPCR validation of key genes. Red represents case group, blue represents control group.

Candidate Homo sapiens genes, from OCR of the figure and alias matching: MT-TN, ESR2, NANOG, NODAL, CLU, ESR1, GDF3, UGT2B15
